N-(2-(4-(2-methoxyphenyl)-1-piperazinyl)ethyl)-N-(2-pyridinyl)cyclohexanecarboxamide
organism not stated, Comparative Toxicogenomics Database, MeSH C090413

N-(2-(4-(2-methoxyphenyl)-1-piperazinyl)ethyl)-N-(2-pyridinyl)cyclohexanecarboxamide results in decreased activity of protein:
- HTR1A (PMID 11220492)

Interactions in context:
- N-(2-(4-(2-methoxyphenyl)-1-piperazinyl)ethyl)-N-(2-pyridinyl)cyclohexanecarboxamide binds to and results in decreased activity of HTR1A protein (PMID 10771018, 11070179, 11124402)
- [N-(2-(4-(2-methoxyphenyl)-1-piperazinyl)ethyl)-N-(2-pyridinyl)cyclohexanecarboxamide binds to and results in decreased activity of HTR1A protein] which results in decreased susceptibility to Nicotine (PMID 10771018)
- [N-(2-(4-(2-methoxyphenyl)-1-piperazinyl)ethyl)-N-(2-pyridinyl)cyclohexanecarboxamide results in decreased activity of HTR1A protein] inhibits the reaction [Serotonin results in decreased susceptibility to Pilocarpine] (PMID 15140183)
- N-(2-(4-(2-methoxyphenyl)-1-piperazinyl)ethyl)-N-(2-pyridinyl)cyclohexanecarboxamide binds to and results in decreased activity of HTR1B protein (PMID 15542624)
